Automatic matches of the figure's words to Homo sapiens gene names (unchecked): SPHK1, HGF, LMO2, TRAF2, TRIO, PHB2
Automatic matches of the figure's words to Mus musculus gene names (unchecked): Sphk1, Hgf, Lmo2, Traf2, Trio, Phb2

Caption: Role of sphingosine kinase (SPHK)‐mediated sphingosine 1‐phosphate (S1P) signalling in organ morphogenesis. (A) Extracellular mode: activation of SPHK1 by hepatocyte growth factor (HGF), nitric oxide (NO), LIM‐domain only 2 (Lmo2) and tumor necrosis factor α (TNFα) promotes S1P generation and subsequent export via transporters. Extracelluar S1P elicits signals through S1P receptors (S1PRs) to stimulate cell migration, stabilize cell adhesion and inhibit cell apoptosis. These cellular events are involved in organ morphogenesis including angiogenesis, bone morphogenesis, neurogenesis and heart development. Akt, protein kinase B; ERK, extracellular signal‐regulated kinase; JNK, c‐Jun N‐terminal kinase; NF‐κB, nuclear factor kappa light‐chain‐enhancer of activated B cells; PI3K, phosphoinositide 3‐kinase; SAPK, stress‐activated protein kinase. (B) Intracellular mode: S1P binds to intracellular targets in different cellular compartments. In the cytoplasm, SPHK1‐generated S1P directly binds to the E3 ligases TNF receptor‐associated factor 2 (TRAF2) and cIAP2, promotes receptor interacting protein 1 (RIP1) and interferon regulatory factor 1 (IRF1) polyubiquitination, and activates the NF‐κB pathway and IRF1‐responsive genes, respectively. Upon endoplasmic reticulum (ER) stress the S1P–TRAF2–RIP1 complex can associate with the stress‐responsive proteins, heat shock protein 90α (HSP90α), heat shock protein 90β family member 1 (GRP94) and ER to nucleus signalling 1α (IRE1α). S1P also binds with atypical protein kinase C (aPKC), β‐site amyloid precursor protein cleaving enzyme‐1 (BACE1) and peroxisome proliferator‐activated receptor γ (PPARγ) to protect the cell from apoptosis, to stimulate amyloid‐β peptide (Aβ) production (the main cause of Alzheimer's disease) and to promote tube formation in angiogenesis, respectively. In the nucleus, SPHK2‐generated S1P forms a co‐repressor complex with histone deacetylases (HDACs) and reduces HDAC activity. Reduced HDAC activity increases histone acetylation and regulates gene expression. S1P binding to nuclear human telomerase reverse transcriptase (hTERT) contributes to inhibition of telomere damage and senescence, thus promoting cell proliferation. In mitochondria, SPHK2‐generated S1P binds to prohibitin 2 (PHB2) to regulate respiration, cardioprotection, ER stress and apoptosis. IL‐1, interleukin 1; Ub, ubiquitin. (C) Vesicular trafficking: SPHK1 regulates membrane trafficking. Upon activation, SPHK1 targets to endocytic tubular invagination and Ras‐related protein (Rab5)‐positive endosomes. SPHK1/S1P‐mediated endocytic trafficking also converges with autophagy. SPHK1 enhances autophagy biogenesis and function, and autophagy, in turn, stimulates SPHK1 re‐localization to the endosome/autophagosome. SPHK1 is also localized to the membrane in a muscarinic acetylcholine receptor (GAR‐3)‐induced calcium signalling‐dependent manner for release of acetylcholine. Gq, heterotrimeric G protein alpha subunit; TrioGEF, triple functional domain protein guanine nucleotide exchange factor.
Paper: Uncovering the ‘sphinx’ of sphingosine 1‐phosphate signalling: from cellular events to organ morphogenesis. Mengqiao Cui, et al. Biol Rev Camb Philos Soc. 2022 Feb;97(1):251-272. PMC9292677, F2
Pathway figure: Uncovering the ‘sphinx’ of sphingosine 1‐phosphate signalling: from cellular events to organ morphogenesis
